Possible Homo sapiens genes, matched automatically to the figure's text: CYP27A1, CYP8B1, CYP7B1, BAAT

Caption: Classic and alternative pathways of bile acids synthesis. In human liver, two primary bile acids, cholic acid (CA), and chenodeoxycholic acid (CDCA), are produced. Key regulatory enzymes in both pathways are shown. Microsomal cholesterol 7α-hydroxylase (CYP7A1) catalyzes the first the rate-limiting step in the classic pathway converting cholesterol into 7-hydroxycholesterol, whereas the mitochondrial sterol 27-hydroxylase (CYP27A1) initiates the alternative pathway by converting cholesterol into 27-hydroxycholesterol, which is then 7-hydroxylated by microsomal oxysterol 7-hydroxylase (CYP7B1). CYP8B1 regulates the cholic acid synthesis in the classic pathway.
Paper: Pharmacological Applications of Bile Acids and Their Derivatives in the Treatment of Metabolic Syndrome. Maja Ðanić, et al. Front Pharmacol. 2018;9:1382. PMC6287190, F1
Pathway figure: Classic and alternative pathways of bile acids synthesis
